Pathway figure: Calcium Binding Protein S100A11 and Its Roles in Diseases
Paper: The Calcium Binding Protein S100A11 and Its Roles in Diseases. Linqiang Zhang, et al. Front Cell Dev Biol. 2021;9:693262. PMC8226020, F6
Candidate Homo sapiens genes, from OCR of the figure and alias matching: TNF, IL13, S100A11, CRK, MAPK14, MAPK1, AIMP2, GRAP2, AHSA1, POLDIP2, MAPK11, MAPK12, MAPK13, AGER, MOK, MAPK3, MAPK8, MAPK9, MAPK10

Caption: The involvement of S100A11 in TNF-α, CXCLs, and IL-1β induced inflammation. TNF-α, CXCL8, and IL-1β induce the expression of S100A11. Subsequently, S100A11 is secreted through a Caspase-1 dependent manner. Extracellular S100A11 is dimerized under the catalysis of TG2, and then binds to the RAGE receptor to induce the expression of inflammatory genes through the p38 MAPK signaling pathway, which causes inflammation progression. CXCLs, CXC chemokine ligands; TG2, transglutaminase 2. The circled “P” represents phosphorylation.
